Caption: Hypothetical scheme of copper (Cu)/zinc (Zn)-induced neurotoxicity. Under pathological conditions such as transient global ischemia, excess Cu‍2+ and Zn‍2+ are secreted into the synaptic cleft and co-exist in the same synapse. Zn‍2+ can be translocated through calcium (Ca)-permeable amino-3-hydroxy-5-methyl-4-isoxazolepropionic acid (AMPA)/kainate-type glutamate receptors (Ca-A/K-R), N-methyl-d-aspartate-type glutamate receptors (NMDA-R), and voltage gated Ca‍2+ channels (VGCC). In general, ZnT-1 acts to maintain the intracellular Zn concentration ([Zn‍2+]i) by facilitating Zn‍2+ efflux and inhibiting voltage-gated Ca‍2+ channels and NMDA-R. However, excess Zn‍2+ can cause the elevation of both [Zn‍2+]i and [Ca‍2+]i and trigger endoplasmic reticulum (ER) stress pathways, which inhibits NAD‍+, causes energy depletion in mitochondria, and induces neurodegeneration. Aluminum (Al‍3+) inhibits voltage-gated Ca‍2+ channels and attenuates Zn neurotoxicity. The addition of Cu‍2+ produces ROS, which upregulate the ER stress and stress-activated protein kinases/c-Jun amino-terminal kinases (SAPK/JNK) pathways, exacerbate neuronal death, and eventually induce the pathogenesis of vascular dementia. SP600125, an inhibitor of the SAPK/JNK signaling pathway, attenuates Cu/Zn neurotoxicity. Selenomethionine (Se-Met) and a conjugated protein consisting of thioredoxin and human serum albumin (HSA-Trx) suppress ROS production and attenuate Cu/Zn neurotoxicity. Colored circles represent Zn, Cu, Ca, and Al.
Paper: Crosstalk of copper and zinc in the pathogenesis of vascular dementia. Masahiro Kawahara, et al. J Clin Biochem Nutr. 2022 Jul;71(1):7-15. PMC9309079, F3
Pathway figure: Crosstalk of copper and zinc in the pathogenesis of vascular dementia
